# KSHV vCCL2 to CCR signaling pathway
KEGG network element N00212, Homo sapiens
Type: Pathogen

[Definition]
vCCL2 -| (CCR1,CCR5)

[Steps]
1) vCCL2 (K4) inhibits (CCR1,CCR5).

[Perturbants]
- K21657 (vCCL2)  K4; KSHV macrophage inflammatory protein 2

[Genes]
- CCR1; C-C motif chemokine receptor 1 (GeneID 1230)
- CCR5; C-C motif chemokine receptor 5 (gene/pseudogene) (GeneID 1234)

[Network maps]
- Chemokine signaling (nt06533)
- Kaposi sarcoma-associated herpesvirus (KSHV) (nt06164)

[Pathways]
- Kaposi sarcoma-associated herpesvirus infection (hsa05167)

[Diseases]
- Kaposi sarcoma (H00041)

[References]
- Weber KS et al. Selective recruitment of Th2-type cells and evasion from a cytotoxic immune response mediated by viral macrophage inhibitory protein-II.
- Schulz TF and Cesarman E. Kaposi Sarcoma-associated Herpesvirus: mechanisms of oncogenesis. Curr Opin Virol 14:116-28 (2015) doi:10.1016/j.coviro.2015.08.016
